EC 1.3.99.5: 3-oxo-5alpha-steroid 4-dehydrogenase (acceptor) (BRENDA) (part 2 of 6)
Reaction: a 3-oxo-5alpha-steroid + acceptor = a 3-oxo-DELTA4-steroid + reduced acceptor
Inhibitors (-) in Homo sapiens: (6beta)-6-bromo-16-methyl-17-[(1-phenylethenyl)oxy]pregna-4,6-diene-3,20-dione [Aggarwal 2010a]; (7-chloro-3,4,4a,9-tetrahydrophenanthren-2-yl)phosphinic acid [Aggarwal 2010a]; (7aR,9aS,10S)-N,N-diethyl-7a,9a-dimethyl-5-oxo-1,2,3,5,6,7,7a,7b,8,9,9a,10,11,12,12a,12b-hexadecahydrobenzo[b]indeno[5,4-d]azepine-10-carboxamide [Aggarwal 2010a]; (7aS,8S,10aS,10bS)-N-tert-butyl-7a-methyl-2-oxo-2,3,4,5a,6,7,7a,8,9,10,10a,10b,11,12-tetradecahydrocyclopenta[f]pyrido[1,2-a]quinoline-8-carboxamide [Aggarwal 2010a]; (7aS,8S,12aR)-7a-methyl-8-(phenylamino)-5a,6,7,7a,8,9,10,10a,10b,11,12,12a-dodecahydrocyclopenta[f]pyrido[1,2-a]quinolin-2(1H)-one [Aggarwal 2010a]; (7aS,8S,12aR)-8-[benzyl(phenyl)amino]-7a-methyl-5a,6,7,7a,8,9,10,10a,10b,11,12,12a-dodecahydrocyclopenta[f]pyrido[1,2-a]quinolin-2(1H)-one [Aggarwal 2010a]; (8a,9b,10x,14x)-N-tert-butyl-3-oxoestr-4-ene-17-carboxamide [Aggarwal 2010a]; (8R,9aS,11aS)-1,9a,11a-trimethyl-2-oxo-N,N-di(propan-2-yl)hexadecahydro-1H-indeno[5,4-f]quinoline-8-carboxamide [Aggarwal 2010a]; (9aR,11aS)-1-(3,3-dimethylbutanoyl)-6,9a,11a-trimethyl-1,2,3,3a,3b,4,6,8,9,9a,9b,10,11,11a-tetradecahydro-7H-indolo[5,4-f]quinolin-7-one [Aggarwal 2010a]; (S)-4-[1-[4-[[1-(4-isobutylphenyl)butyl]oxy]benzoyl]indolizin-3-yl]-butyric acid [Aggarwal 2010a]; (S)-4-[1-[4-[[1-(4-isobutylphenyl)butyl]oxy]benzoyl]indolizin-3-yl]butyric acid [Aggarwal 2010a]; 1,4,5,6-tetrahydrobenzo[f]quinolin-3(2H)-one [Aggarwal 2010a]; 1-(3-carboxypropyl)-4-[4-([[3-(2-methylpropyl)phenyl][4-(2-methylpropyl)phenyl]methyl]amino)benzoyl]-1H-pyrrole-3-carboxylic acid [Aggarwal 2010a]; 1-cyclopropyl-3-ethyl-1-[(4aR,6aS,7S,11aR)-1,4a,6a-trimethyl-2-oxohexadecahydro-1H-indeno[5,4-f]quinolin-7-yl]urea (20% inhibition at 100 nM in transfected SW-13 cells) [Aggarwal 2010a]; 1-cyclopropyl-3-methyl-1-[(4aR,6aS,7S,11aR)-1,4a,6a,10-tetramethyl-2-oxohexadecahydro-1H-indeno[5,4-f]quinolin-7-yl]urea [Aggarwal 2010a]; 1-cyclopropyl-3-phenyl-1-[(4aR,6aS,7S,11aR)-1,4a,6a,10-tetramethyl-2-oxohexadecahydro-1H-indeno[5,4-f]quinolin-7-yl]urea [Aggarwal 2010a]; 1-cyclopropyl-3-phenyl-1-[(4aR,6aS,7S,11aR)-1,4a,6a-trimethyl-2-oxohexadecahydro-1H-indeno[5,4-f]quinolin-7-yl]urea (39.7% inhibition at 100 nM in transfected SW-13 cells; 56.3% inhibition at 100 nM in transfected SW-13 cells) [Aggarwal 2010a]; 1-methyl-5-phenylpiperidin-2-one (13.5% inhibition at 0.04 mM) [Aggarwal 2010a]; 1-methyl-5-[4-(phenylacetyl)phenyl]pyridin-2(1H)-one (61% inhibition at 0.010 mM) [Aggarwal 2010a]
Inhibitors (-) in Homo sapiens: 1-methyl-5-[4-[(E)-2-phenylethenyl]phenyl]piperidin-2-one [Aggarwal 2010a]; 1-methyl-5-[4-[(E)-phenyldiazenyl]phenyl]piperidin-2-one [Aggarwal 2010a]; 16,16-dimethylandrost-4-ene-3,17-dione [Aggarwal 2010a]; 16-ethyl-17beta-hydroxy-4-estren-3-one (i.e. TSAA-291; i.e. TSAA-291) [Aggarwal 2010a]; 17-(2-cyclopentylethoxy)-6-methylidenepregn-4-ene-3,20-dione [Aggarwal 2010a]; 17-(3-cyclopentylpropoxy)-6-methylidenepregn-4-ene-3,20-dione [Aggarwal 2010a]; 17-hydroxy-6-methylidenepregn-4-ene-3,20-dione [Aggarwal 2010a]; 17-hydroxyestra-4,8-dien-3-one [Aggarwal 2010a]; 17-hydroxyestra-4,9(11)-dien-3-one [Aggarwal 2010a]; 17beta-(N-tert-butyl carbamoyl)-19-nor-10-aza-4-androsten-3-one [Aggarwal 2010a]; 17beta-(N-tert-butylcarbamoyl)-4-aza-5alpha-androst-1-en-3-one [Aggarwal 2010a]; 17beta-N,N-diethylcarbamoyl-4-methyl-4-aza-5alpha-androstan-3-one [Aggarwal 2010a]; 17beta-N-(2,5-bis(trifluoromethyl)-phenyl)-3-oxo-4-aza-5alpha-androst-1-ene-17-carboxamide [Aggarwal 2010a]; 2',3'-tetrahydrofuran-2'-spiro-17-(6-methylene-4-androsten-3-one) (i.e. L612,710; i.e. L612,710) [Aggarwal 2010a]; 2-(trifluoromethyl)phenyl 4-methyl-3-oxo-2,3,5,6-tetrahydro-1H-pyrido[1,2-a]quinoline-8-carboxylate (368% inhibition at 0.01 mM; 42% inhibition at 0.010 mM) [Aggarwal 2010a]; 2-fluorophenyl 4-methyl-3-oxo-2,3,5,6-tetrahydro-1H-pyrido[1,2-a]quinoline-8-carboxylate (138% inhibition at 0.010 mM; 166% inhibition at 0.01 mM) [Aggarwal 2010a]; 2-methyl-N-phenyl-N-[(4aR,6aS,7S,11aR)-1,4a,6a-trimethyl-2-oxohexadecahydro-1H-indeno[5,4-f]quinolin-7-yl]propanamide [Aggarwal 2010a]; 2-oxo-8-(prop-2-en-1-yl)-2H-chromen-7-yl benzoate [Aggarwal 2010a]; 2-[4-(1,2-dimethyl-6-oxo-1,2,3,6-tetrahydropyridin-3-yl)phenoxy]-N-(propan-2-yl)acetamide (3% inhibition at 0.010 mM) [Aggarwal 2010a]; 2-[4-(1-methyl-6-oxo-1,6-dihydropyridin-3-yl)phenoxy]-N-(prop-2-en-1-yl)acetamide (6% inhibition at 0.010 mM) [Aggarwal 2010a]; 2-[4-(1-methyl-6-oxo-1,6-dihydropyridin-3-yl)phenoxy]-N-(propan-2-yl)acetamide (8% inhibition at 0.010 mM) [Aggarwal 2010a]; 2-[4-(1-methyl-6-oxopiperidin-3-yl)phenoxy]-N-(propan-2-yl)acetamide (6% inhibition at 0.010 mM) [Aggarwal 2010a]; 2-[[16-(acetylsulfanyl)hexadecanoyl]amino]ethyl (4Z)-6-([[4-(1-methyl-6-oxo-1,6-dihydropyridin-3-yl)phenoxy]acetyl]amino)hex-4-enoate (43% inhibition at 0.010 mM) [Aggarwal 2010a]; 20-oxo-16,17-epoxypregn-5-en-3-yl acetate [Aggarwal 2010a]; 3,20-dioxopregn-4-en-17-yl (4-bromophenyl)carbamate [Aggarwal 2010a]; 3,20-dioxopregn-4-en-17-yl phenylcarbamate [Aggarwal 2010a]
Inhibitors (-) in Homo sapiens: 3,20-dioxopregna-4,6-dien-17-yl 4-bromobenzoate [Aggarwal 2010a, Aggarwal 2010b]; 3,20-dioxopregna-4,6-dien-17-yl 4-fluorobenzoate [Aggarwal 2010a, Aggarwal 2010b]; 3,20-dioxopregna-4,6-dien-17-yl benzoate [Aggarwal 2010a, Aggarwal 2010b]; 3-(2,4-dimethoxyphenyl)-5-methoxy-8,8-dimethyl-4H,8H-pyrano[2,3-f]chromen-4-one [Aggarwal 2010a]; 3-(2-[[16-(acetylsulfanyl)hexadecanoyl]amino]ethoxy)propyl (4Z)-6-([[4-(1-methyl-6-oxo-1,6-dihydropyridin-3-yl)phenoxy]acetyl]amino)hex-4-enoate (33% inhibition at 0.010 mM) [Aggarwal 2010a]; 3-butyl-1-cyclopropyl-1-[(4aR,6aS,7S,11aR)-1,4a,6a-trimethyl-2-oxo-2,4a,4b,5,6,6a,7,8,9,9a,9b,10,11,11a-tetradecahydro-1H-indeno[5,4-f]quinolin-7-yl]urea (4.9% inhibition at 100 nM in transfected SW-13 cells) [Aggarwal 2010a]; 3-butyl-1-cyclopropyl-1-[(4aR,6aS,7S,11aR)-1,4a,6a-trimethyl-2-oxohexadecahydro-1H-indeno[5,4-f]quinolin-7-yl]urea (46.3% inhibition at 100 nM in transfected SW-13 cells) [Aggarwal 2010a]; 3-chloro-4-(4-[N-(4-phenoxybenzyl)amino]phenoxy)benzoic acid [Aggarwal 2010a]; 3-chloro-4-([1-(4-methoxybenzyl)-2,3-dihydro-1H-indol-5-yl]oxy)benzoic acid [Aggarwal 2010a]; 3-chloro-4-([1-(4-phenoxybenzoyl)-1H-indol-5-yl]oxy)benzoic acid [Aggarwal 2010a]; 3-chloro-4-([1-(4-phenoxybenzyl)indolin-5-yl]oxy)benzoic acid (i.e. YM-36117; i.e. YM-36117) [Aggarwal 2010a]; 3-chloro-4-([1-(furan-2-ylmethyl)-2,3-dihydro-1H-indol-5-yl]oxy)benzoic acid [Aggarwal 2010a]; 3-chloro-4-[[1-(4-methoxybenzyl)-2,3-dihydro-1H-indol-5-yl]oxy]benzoic acid [Aggarwal 2010a]; 3-cyclohexyl-1-cyclopropyl-1-[(4aR,6aS,7S,11aR)-1,4a,6a,10-tetramethyl-2-oxohexadecahydro-1H-indeno[5,4-f]quinolin-7-yl]urea [Aggarwal 2010a]; 3-cyclohexyl-1-cyclopropyl-1-[(4aR,6aS,7S,11aR)-1,4a,6a-trimethyl-2-oxohexadecahydro-1H-indeno[5,4-f]quinolin-7-yl]urea (48.7% inhibition at 100 nM in transfected SW-13 cells) [Aggarwal 2010a]; 3-fluorophenyl 4-methyl-3-oxo-2,3,5,6-tetrahydro-1H-pyrido[1,2-a]quinoline-8-carboxylate (134% inhibition at 0.01 mM; 160% inhibition at 0.010 mM) [Aggarwal 2010a]; 3-hydroxy-16,17-epoxypregn-5-en-20-one [Aggarwal 2010a]; 3-[2,4-bis(benzyloxy)phenyl]-5-methoxy-8,8-dimethyl-4H,8H-pyrano[2,3-f]chromen-4-one [Aggarwal 2010a]; 3-[2,4-bis(benzyloxy)phenyl]-5-methoxy-8,8-dimethyl-8,9-dihydro-4H,10H-pyrano[2,3-f]chromene-4,10-dione [Aggarwal 2010a]; 4'-(tricyclo[3.3.1.13,7]dec-2-ylcarbamoyl)biphenyl-4-carboxylic acid [Aggarwal 2010a]; 4'-[2-[di(propan-2-yl)amino]-2-oxoethoxy]-3',5'-di(propan-2-yl)biphenyl-4-carboxylic acid [Aggarwal 2010a]
Inhibitors (-) in Homo sapiens: 4'-[2-[di(propan-2-yl)amino]-2-oxoethoxy]-3'-fluoro-5'-nitrobiphenyl-4-carboxylic acid [Aggarwal 2010a]; 4,4a,5,6,7,8,9,10-octahydro-3H-pyrido[1,2-a]quinolin-3-one [Aggarwal 2010a]; 4,8-dimethyl-1,2,5,6-tetrahydro-3H-pyrido[1,2-a]quinolin-3-one [Aggarwal 2010a]; 4-(1-benzyl-1H-indol-5-yl)benzoic acid [Aggarwal 2010a]; 4-(2-[1-(4,4'-dipropylbenzhydryl)indole-5-carboxamido]phenoxy)butyric acid [Aggarwal 2010a]; 4-(2-[[(2E)-3-[1-[bis(4-fluorophenyl)methyl]-1H-indol-5-yl]pent-2-enoyl]amino]phenoxy)butanoic acid (i.e. KF20405; i.e. KF20405) [Aggarwal 2010a]; 4-(3-(4-(N-methylacetamido)phenyl) pentan-3-yl) phenyldibenzylcarbamate [Aggarwal 2010a]; 4-(3-[[2,2-bis(4-chlorophenyl)-1,3-benzodioxol-5-yl]carbonyl]-2-methyl-1H-indol-1-yl)butanoic acid [Aggarwal 2010a]; 4-(4-benzoylphenoxy)benzoic acid [Aggarwal 2010a]; 4-(biphenyl-4-yloxy)-2-chlorobenzoic acid [Aggarwal 2010a]; 4-(biphenyl-4-yloxy)-2-fluorobenzoic acid [Aggarwal 2010a]; 4-(biphenyl-4-yloxy)-3-methoxybenzoic acid [Aggarwal 2010a]; 4-(methoxycarbonyl)phenyl 4-methyl-3-oxo-2,3,5,6-tetrahydro-1H-pyrido[1,2-a]quinoline-8-carboxylate (129% inhibition at 0.010 mM; 584% inhibition at 0.01 mM) [Aggarwal 2010a]; 4-androsten-3-one-17-carboxylic acid (competitive) [Aggarwal 2010a]; 4-bromo-3,20-dioxopregn-4-en-17-yl 4-chlorobenzoate [Aggarwal 2010a]; 4-bromo-3,20-dioxopregn-4-en-17-yl 4-fluorobenzoate [Aggarwal 2010a]; 4-bromo-3,20-dioxopregna-1,4-dien-17-yl acetate [Aggarwal 2010a]; 4-cyanoprogesterone [Aggarwal 2010a]; 4-fluorophenyl 4-methyl-3-oxo-2,3,5,6-tetrahydro-1H-pyrido[1,2-a]quinoline-8-carboxylate (119% inhibition at 0.01 mM; 93% inhibition at 0.010 mM) [Aggarwal 2010a]; 4-methylphenyl 4-methyl-3-oxo-2,3,5,6-tetrahydro-1H-pyrido[1,2-a]quinoline-8-carboxylate (102% inhibition at 0.010 mM; 553% inhibition at 0.01 mM) [Aggarwal 2010a]; 4-trifluoromethyl-N-(tert-butyl)-4-androsten-17beta-carboxamide [Aggarwal 2010a]; 4-[(1-benzyl-1H-indol-5-yl)oxy]-3-chlorobenzoic acid [Aggarwal 2010a]; 4-[1-(6,6-dimethyl-6H-dibenzo[b,d]pyran-3-yl)methylindol-3-yl]-butyric acid (i.e. FR119680; i.e. FR119680) [Aggarwal 2010a]; 4-[2-(1-methyl-6-oxopiperidin-3-yl)ethyl]-N,N-di(propan-2-yl)benzamide [Aggarwal 2010a]; 4-[2-(5-[[bis(4-fluorophenyl)methyl]carbamoyl]-1-benzofuran-2-yl)phenoxy]butanoic acid [Aggarwal 2010a]; 4-[2-(6-[[bis(4-fluorophenyl)methyl]carbamoyl]-1-benzofuran-2-yl)phenoxy]butanoic acid [Aggarwal 2010a]; 4-[3-(1-methyl-6-oxopiperidin-3-yl)butan-2-yl]-N,N-di(propan-2-yl)benzamide [Aggarwal 2010a]
Inhibitors (-) in Homo sapiens: 4-[3-(4-[(1R)-1-[4-(2-methylpropyl)phenyl]ethoxy]benzoyl)-1H-indol-1-yl]butanoic acid [Aggarwal 2010a]; 4-[3-([(2R)-2-methyl-2-[4-(2-methylpropyl)phenyl]-1,3-benzodioxol-5-yl]carbonyl)-1H-indol-1-yl]butanoic acid [Aggarwal 2010a]; 4-[3-ethyl-4-[4-([[3-(2-methylpropyl)phenyl][4-(2-methylpropyl)phenyl]methyl]amino)benzoyl]-1H-pyrrol-1-yl]butanoic acid [Aggarwal 2010a]; 4-[3-[3-([[3-(2-methylpropyl)phenyl][4-(2-methylpropyl)phenyl]methyl]amino)benzoyl]-4-(propan-2-yl)-1H-pyrrol-1-yl]butanoic acid [Aggarwal 2010a]; 4-[3-[3-[bis (4-isobutylphenyl)methyl amino] benzoyl]-lH-indol-l-yl] butyric acid (i.e. FK-143) [Aggarwal 2010a]; 4-[3-[3-[bis (4-isobutylphenyl)methylamino]benzoyl]-lH-indol-l-yl] butyric acid (i.e. FK-143) [Aggarwal 2010a]; 4-[3-[3-[bis(4-isobutylphenyl)methylamino]benzoyl]-lH-indol-l-yl]butyric acid [Aggarwal 2010a]; 4-[3-[4-([[3-(2-methylpropyl)phenyl][4-(2-methylpropyl)phenyl]methyl]amino)benzoyl]-1H-pyrrol-1-yl]butanoic acid [Aggarwal 2010a]; 4-[3-[4-([[3-(2-methylpropyl)phenyl][4-(2-methylpropyl)phenyl]methyl]amino)benzoyl]-4-(propan-2-yl)-1H-pyrrol-1-yl]butanoic acid [Aggarwal 2010a]; 4-[4-(4-methylbenzoyl)phenoxy]benzoic acid [Aggarwal 2010a]; 4-[4-(tricyclo[3.3.1.13,7]dec-2-ylcarbamoyl)phenoxy]benzoic acid [Aggarwal 2010a]; 4-[4-[di(propan-2-yl)carbamoyl]-2-ethylphenyl]cyclohex-1-ene-1-carboxylic acid [Aggarwal 2010a]; 4-[[1-(2-propylpentanoyl)piperidin-4-ylidene]methyl]benzoic acid [Aggarwal 2010a]; 4-[[1-(biphenyl-4-ylcarbamoyl)piperidin-4-ylidene]methyl]benzoic acid [Aggarwal 2010a]; 4-[[1-(dicyclohexylacetyl)piperidin-4-ylidene]methyl]-3-fluorobenzoic acid [Aggarwal 2010a]; 4-[[1-(dicyclohexylacetyl)piperidin-4-ylidene]methyl]benzoic acid [Aggarwal 2010a]; 4-[[1-(diphenylacetyl)piperidin-4-ylidene]methyl]benzoic acid [Aggarwal 2010a]; 5-(2-ethyl-3-[3-[(4-hexylundecyl)amino]benzoyl]-1H-pyrrol-1-yl)pentanoate [Aggarwal 2010a]; 5-(4-chlorophenyl)-1-methylpiperidin-2-one [Aggarwal 2010a]; 5-(4-chlorophenyl)-1-methylpiperidine-2-thione (14% inhibition at 0.04 mM) [Aggarwal 2010a]; 5-(benzyloxy)-1H-indole-2-carboxylic acid [Aggarwal 2010a]; 5-bromo-N-pentyl-N-[(4aR,6aS,7S,11aR)-1,4a,6a-trimethyl-2-oxohexadecahydro-1H-indeno[5,4-f]quinolin-7-yl]pentanamide [Aggarwal 2010a]; 6,20-dioxopregn-4-en-3-yl 4-bromobenzoate [Aggarwal 2010a]; 6,20-dioxopregn-4-en-3-yl 4-fluorobenzoate [Aggarwal 2010a]; 6,20-dioxopregn-4-en-3-yl 5-chloropentanoate [Aggarwal 2010a]; 6,20-dioxopregna-4,16-dien-3-yl 4-bromobenzoate [Aggarwal 2010a]
Inhibitors (-) in Homo sapiens: 6,20-dioxopregna-4,16-dien-3-yl 4-fluorobenzoate [Aggarwal 2010a]; 6,20-dioxopregna-4,16-dien-3-yl 4-methylbenzoate [Aggarwal 2010a]; 6,20-dioxopregna-4,16-dien-3-yl acetate [Aggarwal 2010a, Aggarwal 2010b]; 6,20-dioxopregna-4,16-dien-3-yl benzoate [Aggarwal 2010a, Aggarwal 2010b]; 6,8-dimethyl-1,2,5,6-tetrahydro-3H-pyrido[1,2-a]quinolin-3-one [Aggarwal 2010a]; 6-(benzyloxy)-5-methoxy-1-methyl-1H-indole-2-carboxylic acid [Aggarwal 2010a]; 6-([5-[(1R,4aR,6aR,7R,11aR)-1,4a,6a-trimethyl-1-oxidohexadecahydro-1H-indeno[5,4-f]quinolin-7-yl]hexanoyl]amino)hexanoic acid [Aggarwal 2010a]; 6-([5-[(1S,4aR,6aR,7R,11aR)-1,4a,6a-trimethyl-1-oxidohexadecahydro-1H-indeno[5,4-f]quinolin-7-yl]hexanoyl]amino)hexanoic acid [Aggarwal 2010a]; 6-bromo-3,20-dioxopregna-4,6-dien-17-yl acetate (i.e. ONO-3806; i.e. ONO-3806) [Aggarwal 2010a]; 6-chloro-3,20-dioxopregna-4,6-dien-17-yl 4-bromobenzoate [Aggarwal 2010a, Aggarwal 2010b]; 6-chloro-3,20-dioxopregna-4,6-dien-17-yl 4-fluorobenzoate [Aggarwal 2010a, Aggarwal 2010b]; 6-chloro-3,20-dioxopregna-4,6-dien-17-yl benzoate [Aggarwal 2010a, Aggarwal 2010b]; 6-hydroxy-9,10-dimethoxy-3,3-dimethyl-3H-chromeno[3,4-b]pyrano[2,3-h]chromen-7(13H)-one [Aggarwal 2010a]; 6-methylidene-3,20-dioxopregn-4-en-17-yl 4-bromobenzoate [Aggarwal 2010a]; 6-[(1R,4aR,6aR,7R,11aR)-7-[6-[(4-cyanobenzyl)oxy]hexan-2-yl]-4a,6a-dimethyl-1-oxidohexadecahydro-1H-indeno[5,4-f]quinolin-1-yl]hexanoic acid [Aggarwal 2010a]; 6-[(1S,4aR,6aR,7R,11aR)-7-[6-[(4-cyanobenzyl)oxy]hexan-2-yl]-4a,6a-dimethyl-1-oxidohexadecahydro-1H-indeno[5,4-f]quinolin-1-yl]hexanoic acid [Aggarwal 2010a]; 6-[3-(N,N-dicyclohexylaminocarbonyl) phenyl]-3,4-dihydro-naphthalene-2-carboxylate [Aggarwal 2010a]; 6-[3-(N,N-dicyclohexylaminocarbonyl)phenyl]-3,4-dihydro-naphthalene-2-carboxylic acid [Aggarwal 2010a]; 6-[4-(N,N-diisopropylamino-carbonyl) phenyl]naphthalene-2-carboxylic acid [Aggarwal 2010a]; 6-[4-(N,N-diisopropylamino-carbonyl)phenyl]naphthalene-2-carboxylic acid (uncompetitive) [Aggarwal 2010a]; 6-[4-(N,N-diisopropylcarbamoyl) phenyl]-1H-quinolin-2-one (competitive inhibitor) [Aggarwal 2010a]; 6-[4-(N,N-diisopropylcarbamoyl) phenyl]-N-methyl-quinolin-2-one [Aggarwal 2010a]; 6-[4-[di(propan-2-yl)carbamoyl]phenyl]-3,4-dihydronaphthalene-2-carboxylic acid [Aggarwal 2010a]; 7-bromo-9,10-dihydrophenanthrene-2-carboxylic acid [Aggarwal 2010a]; 7-chloro-3,4,4a,9-tetrahydrophenanthrene-2-carboxylic acid [Aggarwal 2010a]; 7-chloro-9,10-dihydrophenanthrene-2-carboxylic acid [Aggarwal 2010a]
Inhibitors (-) in Homo sapiens: 7-[(3-methylbut-2-en-1-yl)oxy]-2H-chromen-2-one [Aggarwal 2010a]; 7-[(E)-2-phenylethenyl]-9,10-dihydrophenanthrene-2-carboxylic acid [Aggarwal 2010a]; 8-allyl-7-hydroxycoumarin [Aggarwal 2010a]; 8-bromo-4-methyl-1,4,5,6-tetrahydrobenzo[f]quinolin-3(2H)-one [Aggarwal 2010a]; 8-chloro-1,2,5,6,6a,7,8,9,10,10a-decahydro-3H-pyrido[1,2-a]quinolin-3-one [Aggarwal 2010a]; 8-chloro-1,2,5,6,7,8,9,10-octahydro-3H-pyrido[1,2-a]quinolin-3-one [Aggarwal 2010a]; 8-chloro-1,2,5,6-tetrahydro-3H-pyrido[1,2-a]quinolin-3-one [Aggarwal 2010a]; 8-chloro-1,4,5,6-tetrahydrobenzo[f]quinolin-3(2H)-one [Aggarwal 2010a]; 8-chloro-1-methyl-1,2,5,6-tetrahydro-3H-pyrido[1,2-a]quinolin-3-one [Aggarwal 2010a]; 8-chloro-4,4a,5,6-tetrahydro-3H-pyrido[1,2-a]quinolin-3-one [Aggarwal 2010a]; 8-chloro-4,6-dimethyl-4,4a,5,6-tetrahydro-3H-pyrido[1,2-a]quinolin-3-one [Aggarwal 2010a]; 8-chloro-4-methyl-1,4,5,6-tetrahydrobenzo[f]quinolin-3(2H)-one [Aggarwal 2010a]; 8-chloro-4-methyl-4,4a,5,6-tetrahydro-3H-pyrido[1,2-a]quinolin-3-one [Aggarwal 2010a]; 8-methyl-1,2,5,6-tetrahydro-3H-pyrido[1,2-a]quinolin-3-one [Aggarwal 2010a]; 9,10-dihydrophenanthrene-2-carboxylic acid [Aggarwal 2010a]; androst-4-ene-3,17-dione [Aggarwal 2010a]; dutasteride (i.e. 17beta-N-(2,5-bis(trifluoromethyl)-phenyl)-3-oxo-4-aza-5alpha-androst-1-ene-17-carboxamide, a competitive inhibitor of both 5alpha-reductase type I and type II isozymes, reduces DHT levels over 90% following 1 year of oral administration; i.e. 17beta-N-(2,5-bis(trifluoromethyl)-phenyl)-3-oxo-4-aza-5alpha-androst-1-ene-17-carboxamide, a competitive inhibitor of both 5alpha-reductase type I and type II isozymes, reduces DHT levels over 90% following 1 year of oral administration) [Aggarwal 2010a]; epristeride [Aggarwal 2010a]; estra-4,8-diene-3,17-dione [Aggarwal 2010a]; estra-4,9(11)-diene-3,17-dione [Aggarwal 2010a]; ethyl 4-[2-[([1-[bis(4-propylphenyl)methyl]-1H-benzimidazol-5-yl]carbonyl)amino]phenoxy]butanoate [Aggarwal 2010a]; finasteride (i.e. 17beta-(N-tert-butylcarbamoyl)-4-aza-5alpha-androst-1-en-3-one, decreases the prostatic DHT level by 70-90% and reduces the prostatic size, inhibition mechanism, detailed overview; i.e. 17beta-(N-tert-butylcarbamoyl)-4-aza-5alpha-androst-1-en-3-one, decreases the prostatic dihydrotestosterone level by 70-90% and reduces the prostatic size, inhibition mechanism, detailed overview) [Aggarwal 2010a]; methyl (1S,9aR,11aS)-9a,11a-dimethyl-7-oxo-2,3,3a,3b,4,5,7,8,9,9a,9b,10,11,11a-tetradecahydro-1H-cyclopenta[i]phenanthridine-1-carboxylate [Aggarwal 2010a]
Inhibitors (-) in Homo sapiens: methyl(1S,9aR,11aS)-9a,11a-dimethyl-7-oxo-2,3,3a,3b,4,5,7,8,9,9a,9b,10,11,11a-tetradecahydro-1H-cyclopenta[i]phenanthridine-1-carboxylate [Aggarwal 2010a]; steroidal and non-steroidal 5alpha-reductase inhibitors as they inhibit the conversion of testosterone to 5alpha-dihydrotestosterone, detailed overview. 4-Aza, 6-aza and charged 3-substituents derivatives are highly selective for type II enzyme. Potent inhibitors of steroid 5alpha-reductase are found among the transition state analogues as molecules mimicking the transition state of the enzymatic processes exhibit a greater binding to the enzyme and hence produce greater inhibition. The enzyme 5alpha-reductase binds the 3-keto-DELTA4 steroids in such a way that the carbonyl group is brought into vicinity of a positively charged centre on the enzyme whereby the conjugated ketone becomes activated. Poor inhibition by (4aS,6aS,7S,11aS)-7-hydroxy-4a,6a-dimethylhexadecahydro-2H-indeno[4,5-h]isoquinolin-2-one, (4aS,6aS,7S,11aS)-4a,6a-dimethylhexadecahydro-1H-indeno[4,5-h]isoquinolin-7-ol, and (4aS,6aS,7S,11aR)-7-hydroxy-4a,6a-dimethyl-1,2,4,4a,5,6,6a,7,8,9,9a,10,11,11a-tetradecahydro-3H-indeno[5,4-f]isoquinolin-3-one. No inhibition (17E)-17-(hydroxyimino)androst-5-en-3-ol, (20Z)-20-(hydroxyimino)pregn-5-en-3-ol, (20Z)-20-(hydroxyimino)pregna-5,16-dien-3-ol, 20-(hydroxyimino)pregna-5,14-dien-3-ol, and 20-(hydroxyimino)pregna-5,14,16-trien-3-ol, and by 2-[4-(1-methyl-6-oxo-1,6-dihydropyridin-3-yl)phenoxy]-N-(propan-2-yl)acetamide, 2-[4-(1-methyl-6-oxo-1,6-dihydropyridin-3-yl)phenoxy]-N-(prop-2-en-1-yl)acetamide, 2-[4-(1-methyl-6-oxopiperidin-3-yl)phenoxy]-N-(propan-2-yl)acetamide, 2-[4-(1,2-dimethyl-6-oxo-1,2,3,6-tetrahydropyridin-3-yl)phenoxy]-N-(propan-2-yl)acetamide, 1-methyl-5-[4-(phenylacetyl)phenyl]pyridin-2(1H)-one, 2-[[16-(acetylsulfanyl)hexadecanoyl]amino]ethyl (4Z)-6-([[4-(1-methyl-6-oxo-1,6-dihydropyridin-3-yl)phenoxy]acetyl]amino)hex-4-enoate, and 3-(2-[[16-(acetylsulfanyl)hexadecanoyl]amino]ethoxy)propyl (4Z)-6-([[4-(1-methyl-6-oxo-1,6-dihydropyridin-3-yl)phenoxy]acetyl]amino)hex-4-enoate, as well as 8-chloro-1,2,5,6,7,8,9,10-octahydro-3H-pyrido[1,2-a]quinolin-3-one and 8-chloro-1,2,5,6,6a,7,8,9,10,10a-decahydro-3H-pyrido[1,2-a]quinolin-3-one; steroidal and non-steroidal 5alpha-reductase inhibitors as they inhibit the conversion of testosterone to 5alpha-dihydrotestosterone, detailed overview. Inhibitors with 4-methyl-4-aza functionality are very potent for type I enzyme. Potent inhibitors of steroid 5alpha-reductase are found among the transition state analogues as molecules mimicking the transition state of the enzymatic processes exhibit a greater binding to the enzyme and hence produce greater inhibition. The enzyme 5alpha-reductase binds the 3-keto-DELTA4 steroids in such a way that the carbonyl group is brought into vicinity of a positively charged centre on the enzyme whereby the conjugated ketone becomes activated. Poor inhibition by (4aS,6aS,7S,11aS)-7-hydroxy-4a,6a-dimethylhexadecahydro-2H-indeno[4,5-h]isoquinolin-2-one, (4aS,6aS,7S,11aS)-4a,6a-dimethylhexadecahydro-1H-indeno[4,5-h]isoquinolin-7-ol, (4aS,6aS,7S,11aR)-7-hydroxy-4a,6a-dimethyl-1,2,4,4a,5,6,6a,7,8,9,9a,10,11,11a-tetradecahydro-3H-indeno[5,4-f]isoquinolin-3-one, and (4aS,6aS,7S,11aR)-4a,6a-dimethyl-2,3,4,4a,5,6,6a,7,8,9,9a,10,11,11a-tetradecahydro-1H-indeno[5,4-f]isoquinolin-7-ol. No inhibition by (17E)-17-(hydroxyimino)androst-5-en-3-ol, (20Z)-20-(hydroxyimino)pregn-5-en-3-ol, (20Z)-20-(hydroxyimino)pregna-5,16-dien-3-ol, 20-(hydroxyimino)pregna-5,14-dien-3-ol, and 20-(hydroxyimino)pregna-5,14,16-trien-3-ol [Aggarwal 2010a]
Inhibitors (-) in Homo sapiens: N,N-dicyclohexyl-4-(1-methyl-6-oxo-1,6-dihydropyridin-3-yl)benzamide [Aggarwal 2010a]; N-(1,1,1,3,3,3-hexafluorophenylpropyl)-3-oxo-4-aza-5-androst-1-ene-17-carboxamide (i.e. PNU 157706; i.e. PNU 157706) [Aggarwal 2010a]; N-(3,3-dimethylbutyl)-N-[(4aR,6aS,7S,11aR)-1,4a,6a-trimethyl-2-oxohexadecahydro-1H-indeno[5,4-f]quinolin-7-yl]formamide [Aggarwal 2010a]; N-(3-methylbutan-2-yl)-N-[(4aR,6aS,7S,11aR)-1,4a,6a,10-tetramethyl-2-oxohexadecahydro-1H-indeno[5,4-f]quinolin-7-yl]formamide [Aggarwal 2010a]; N-(3-methylbutyl)-N-[(4aR,6aS,7S,11aR)-1,4a,6a-trimethyl-2-oxohexadecahydro-1H-indeno[5,4-f]quinolin-7-yl]formamide [Aggarwal 2010a]; N-(4-methoxycyclohexyl)-2-methyl-N-[(4aR,6aS,7S,11aR)-1,4a,6a-trimethyl-2-oxohexadecahydro-1H-indeno[5,4-f]quinolin-7-yl]propanamide [Aggarwal 2010a]; N-(dicyclohexyl)acetyl-piperidine-4-(benzylidene-4-carboxylic acid) [Aggarwal 2010a]; N-butyl-N-[(4aR,6aS,7S,11aR)-1,4a,6a,10-tetramethyl-2-oxohexadecahydro-1H-indeno[5,4-f]quinolin-7-yl]formamide [Aggarwal 2010a]; N-cyclohexyl-N-iodo-4-(2-methoxyquinolin-6-yl)benzamide [Aggarwal 2010a]; N-heptyl-N-[(4aR,6aS,7S,11aR)-1,4a,6a-trimethyl-2-oxohexadecahydro-1H-indeno[5,4-f]quinolin-7-yl]formamide [Aggarwal 2010a]; N-iodo-4-(2-methoxyquinolin-6-yl)benzamide [Aggarwal 2010a]; N-octyl-N-[(4aR,6aS,7S,11aR)-1,4a,6a-trimethyl-2-oxohexadecahydro-1H-indeno[5,4-f]quinolin-7-yl]formamide [Aggarwal 2010a]; N-pentyl-N-[(4aR,6aS,7S,11aR)-1,4a,6a,10-tetramethyl-2-oxohexadecahydro-1H-indeno[5,4-f]quinolin-7-yl]formamide [Aggarwal 2010a]; N-pentyl-N-[(4aR,6aS,7S,11aR)-1,4a,6a-trimethyl-2-oxohexadecahydro-1H-indeno[5,4-f]quinolin-7-yl]butanamide [Aggarwal 2010a]; N-pentyl-N-[(4aR,6aS,7S,11aR)-1,4a,6a-trimethyl-2-oxohexadecahydro-1H-indeno[5,4-f]quinolin-7-yl]formamide [Aggarwal 2010a]; N-phenyl-N-[(4aR,6aS,7S,11aR)-1,4a,6a-trimethyl-2-oxohexadecahydro-1H-indeno[5,4-f]quinolin-7-yl]benzamide [Aggarwal 2010a]; N-propyl-N-[(4aR,6aS,7S,11aR)-1,4a,6a,10-tetramethyl-2-oxohexadecahydro-1H-indeno[5,4-f]quinolin-7-yl]formamide [Aggarwal 2010a]; N-propyl-N-[(4aR,6aS,7S,11aR)-1,4a,6a-trimethyl-2-oxohexadecahydro-1H-indeno[5,4-f]quinolin-7-yl]formamide [Aggarwal 2010a]; N-tert-butyl-3-oxoestra-4,9(11)-diene-17-carboxamide [Aggarwal 2010a]; N-[1,1,1-trifluoro-2-oxobut-3-yl]-3-oxo-4-aza-5-androst-1-ene-17-carboxamide [Aggarwal 2010a]; pregna-4,16-diene-3,6,20-trione [Aggarwal 2010a, Aggarwal 2010b]; tricyclo[3.3.1.13,7]dec-2-yl (1S,9aR,11aS)-9a,11a-dimethyl-7-oxo-2,3,3a,3b,4,5,7,8,9,9a,9b,10,11,11a-tetradecahydro-1H-cyclopenta[i]phenanthridine-1-carboxylate [Aggarwal 2010a]
Inhibitors (-) in Homo sapiens: [(17beta)-17-(propan-2-ylcarbamoyl)androsta-3,5-dien-3-yl]phosphinic acid [Aggarwal 2010a]; [(17beta)-17-(propan-2-ylcarbamoyl)androsta-3,5-dien-3-yl]phosphonic acid [Aggarwal 2010a]; [3-methyl-4-(4-phenoxybenzoyl)phenyl]acetic acid [Aggarwal 2010a]; [4-(4-phenoxybenzoyl)phenyl]acetic acid [Aggarwal 2010a]; [4-(biphenyl-4-yloxy)phenyl]acetic acid [Aggarwal 2010a]; [4-[4-(4-bromophenoxy)benzoyl]phenyl]acetic acid [Aggarwal 2010a]; (16beta)-16-methyl-3,20-dioxopregna-4,6-dien-17-yl acetate [Aggarwal 2010b]; (16beta)-16-methyl-3,20-dioxopregna-4,6-dien-17-yl butanoate [Aggarwal 2010b]; (16beta)-16-methyl-3,20-dioxopregna-4,6-dien-17-yl pentanoate [Aggarwal 2010b]; (16beta)-16-methyl-3,20-dioxopregna-4,6-dien-17-yl phenylacetate [Aggarwal 2010b]; (2R,3R,10aR,12aS)-2,10a,12a-trimethyl-1,8-dioxo-3-phenyl-1,2,3,4,4a,4b,8,9,10,10a,10b,11,12,12a-tetradecahydrochrysen-2-yl (3-fluorophenyl)acetate [Aggarwal 2010b]; (2R,3R,10aR,12aS)-2,10a,12a-trimethyl-1,8-dioxo-3-phenyl-1,2,3,4,4a,4b,8,9,10,10a,10b,11,12,12a-tetradecahydrochrysen-2-yl phenylacetate [Aggarwal 2010b]; (4alpha,5alpha)-3,20-dioxo-4,5-epoxypregnan-17-yl 4-bromobenzoate [Aggarwal 2010b]; (4alpha,5alpha)-3,20-dioxo-4,5-epoxypregnan-17-yl benzoate [Aggarwal 2010b]; 17-hydroxypregna-4,6-diene-3,20-dione [Aggarwal 2010b]; 3,20-dioxopregna-4,6-dien-17-yl (4-bromophenyl)carbamate [Aggarwal 2010b]; 3,20-dioxopregna-4,6-dien-17-yl 4-chlorobenzoate [Aggarwal 2010b]; 3,20-dioxopregna-4,6-dien-17-yl phenylcarbamate [Aggarwal 2010b]; 6,20-dioxopregna-4,16-dien-3-yl 3-bromopropanoate [Aggarwal 2010b]; 6,20-dioxopregna-4,16-dien-3-yl 3-chloropropanoate [Aggarwal 2010b]; 6,20-dioxopregna-4,16-dien-3-yl 3-iodopropanoate [Aggarwal 2010b]; 6-bromo-3,20-dioxopregna-4,6-dien-17-yl acetate [Aggarwal 2010b]; 6-chloro-3,20-dioxopregna-4,6-dien-17-yl 4-chlorobenzoate [Aggarwal 2010b]; finasteride (i.e. 17beta-(N-tert-butylcarbamoyl)-4-aza-5alpha-androst-1-en-3-one or MK-906. A competitive inhibitor of 5alpha-reductase type II with 10fold higher affinity than type I due to formation of stable complex with enzyme) [Aggarwal 2010b]; design and optimization of steroidal structure as 5alpha-reductase inhibitors, rationalizing the molecular properties and 5alpha-reductase inhibitory activities, three-dimensional quantitative structure-activity relationship, 3D-QSAR, study and modeling, overview [Aggarwal 2010b]; progesterone (inhibits the synthesis of 5alpha-dihydrotestosterone by competing with 4-en-3-one function of the testosterone for the 5alpha-reductase enzyme) [Aggarwal 2010b]
Inhibitors (-) in Homo sapiens: kaempferol [Park 2006]; green tea seed extract hydrolysate shows a good inhibition effect on HEK 293 cell lines on both type 1 and type 2 5alpha-reductase [Park 2006]; hot water extract and 20% (v/v) ethanol extract of Curcuma longa significantly inhibit 5-alpha reductase activity [Kim 2014]
Ki in Homo sapiens: 0.00001 mM for (17beta)-4-fluoro-17-(propan-2-ylcarbamoyl)estra-1(10),2,4-triene-3-carboxylic acid (pH not specified in the publication, temperature not specified in the publication) [Aggarwal 2010a]; 0.00002 mM for (17beta)-17-(propan-2-ylcarbamoyl)estra-1(10),2,4-triene-3-carboxylic acid (pH not specified in the publication, temperature not specified in the publication) [Aggarwal 2010a]; 0.000026 mM for 7-bromo-9,10-dihydrophenanthrene-2-carboxylic acid (pH not specified in the publication, temperature not specified in the publication) [Aggarwal 2010a]; 0.00003 mM for (17beta)-17-(propan-2-ylcarbamoyl)estra-1(10),2,4,6-tetraene-3-carboxylic acid (pH not specified in the publication, temperature not specified in the publication) [Aggarwal 2010a]; 0.000031 mM for (6aS,7S)-N,N-diethyl-6a-methyl-5,6,6a,7,8,9,9a,9b-octahydro-4bH-indeno[5,4-f]isoquinoline-7-carboxamide 2-oxide (pH not specified in the publication, temperature not specified in the publication) [Aggarwal 2010a]; 0.000035 mM for (17beta)-2-chloro-17-(propan-2-ylcarbamoyl)estra-1(10),2,4-triene-3-carboxylic acid (pH not specified in the publication, temperature not specified in the publication) [Aggarwal 2010a]; 0.000036 mM for (17beta)-17-(propan-2-ylcarbamoyl)estra-1(10),2,4,6,8-pentaene-3-carboxylic acid (pH not specified in the publication, temperature not specified in the publication) [Aggarwal 2010a]; 0.00009 mM for 6-[3-(N,N-dicyclohexylaminocarbonyl)phenyl]-3,4-dihydro-naphthalene-2-carboxylic acid (pH not specified in the publication, temperature not specified in the publication) [Aggarwal 2010a]; 0.00009 mM for 6-[4-(N,N-diisopropylamino-carbonyl)phenyl]naphthalene-2-carboxylic acid (pH not specified in the publication, temperature not specified in the publication) [Aggarwal 2010a]; 0.000104 mM for (6aS,7S)-6a-methyl-N-(propan-2-yl)-5,6,6a,7,8,9,9a,9b-octahydro-4bH-indeno[5,4-f]isoquinoline-7-carboxamide 2-oxide (pH not specified in the publication, temperature not specified in the publication) [Aggarwal 2010a]; 0.00026 mM for 7-chloro-3,4,4a,9-tetrahydrophenanthrene-2-carboxylic acid (pH not specified in the publication, temperature not specified in the publication) [Aggarwal 2010a]; 0.000315 mM for 9,10-dihydrophenanthrene-2-carboxylic acid (pH not specified in the publication, temperature not specified in the publication) [Aggarwal 2010a]; 0.00032 mM for 7-chloro-9,10-dihydrophenanthrene-2-carboxylic acid (pH not specified in the publication, temperature not specified in the publication) [Aggarwal 2010a]
Ki in Homo sapiens: 0.00051 mM for 6-[4-(N,N-diisopropylcarbamoyl) phenyl]-N-methyl-quinolin-2-one (pH not specified in the publication, temperature not specified in the publication) [Aggarwal 2010a]; 0.0008 mM for 6-[4-(N,N-diisopropylcarbamoyl) phenyl]-1H-quinolin-2-one (pH not specified in the publication, temperature not specified in the publication) [Aggarwal 2010a]; 0.00092 mM for (10bR)-8-chloro-5,10b-dimethyl-1,5,6,10b-tetrahydrophenanthridin-3(2H)-one (pH not specified in the publication, temperature not specified in the publication) [Aggarwal 2010a]; 0.00098 mM for (4R)-5,10-seco-19-nor-pregna-4,5-diene-3,10,20-trione (pH not specified in the publication, temperature not specified in the publication) [Aggarwal 2010a]; 0.0011 mM for (10bR)-8-chloro-4,5,10b-trimethyl-1,5,6,10b-tetrahydrophenanthridin-3(2H)-one (pH not specified in the publication, temperature not specified in the publication) [Aggarwal 2010a]; 0.0012 mM for 7-chloro-3,4,4a,9-tetrahydrophenanthrene-2-carboxylic acid (pH not specified in the publication, temperature not specified in the publication) [Aggarwal 2010a]; 0.0016 mM for (7-chloro-3,4,4a,9-tetrahydrophenanthren-2-yl)phosphinic acid (pH not specified in the publication, temperature not specified in the publication) [Aggarwal 2010a]; 0.0019 mM for (7-chloro-3,4,4a,9-tetrahydrophenanthren-2-yl)phosphinic acid (pH not specified in the publication, temperature not specified in the publication) [Aggarwal 2010a]; 0.0025 mM for 7-chloro-9,10-dihydrophenanthrene-2-carboxylic acid (pH not specified in the publication, temperature not specified in the publication) [Aggarwal 2010a]; 0.00547 mM for (4R)-5,10-seco-estra-4,5-diene-3,10,17-trione (pH not specified in the publication, temperature not specified in the publication) [Aggarwal 2010a]; 0.01 mM for 9,10-dihydrophenanthrene-2-carboxylic acid (pH not specified in the publication, temperature not specified in the publication) [Aggarwal 2010a]; 0.01 mM for 7-bromo-9,10-dihydrophenanthrene-2-carboxylic acid (pH not specified in the publication, temperature not specified in the publication) [Aggarwal 2010a]; 0.01 mM for (10bR)-8-chloro-4,10b-dimethyl-1,5,6,10b-tetrahydrophenanthridin-3(2H)-one (pH not specified in the publication, temperature not specified in the publication) [Aggarwal 2010a]
IC50 in Homo sapiens: 0.000055 mM for finasteride (37°C) [Woelfling 2004]; 0.000245 mM for (17beta)-17-[3-(4-ethoxyphenyl)-2-oxo-1,3-oxazinan-6-yl]androst-4-en-3-one (37°C) [Woelfling 2004]; 0.00026 mM for (17beta)-17-[3-(4-ethylphenyl)-2-oxo-1,3-oxazinan-6-yl]androst-4-en-3-one (37°C) [Woelfling 2004]; 0.00027 mM for (17beta)-17-(2-oxo-3-phenyl-1,3-oxazinan-6-yl)androst-4-en-3-one (37°C) [Woelfling 2004]; 0.00042 mM for (17beta)-17-[3-(4-chlorophenyl)-2-oxo-1,3-oxazinan-6-yl]androst-4-en-3-one (37°C) [Woelfling 2004]; 0.0005 mM for (17beta)-17-[3-(4-bromophenyl)-2-oxo-1,3-oxazinan-6-yl]androst-4-en-3-one (37°C) [Woelfling 2004]; 0.0006 mM for (17beta)-17-[3-(4-methoxyphenyl)-2-oxo-1,3-oxazinan-6-yl]androst-4-en-3-one (37°C) [Woelfling 2004]; 0.0000001 mM for (4aR,6aS,7S,11aR)-N-(diphenylmethyl)-4a,6a-dimethyl-2,5-dioxohexadecahydro-1H-indeno[5,4-f]quinoline-7-carboxamide (pH not specified in the publication, temperature not specified in the publication) [Aggarwal 2010a]; 0.0000001 mM for (4aS,6aS,7S,11aS)-N,N-di(1H-indol-1-yl)-4a,6a-dimethyl-2-oxo-2,3,4,4a,5,6,6a,7,8,9,9a,10,11,11a-tetradecahydro-1H-indeno[4,5-h]isoquinoline-7-carboxamide (pH not specified in the publication, temperature not specified in the publication) [Aggarwal 2010a]; 0.0000001 mM for (4aR,6aS,7S,11aR)-N-(diphenylmethyl)-4a,6a-dimethyl-2,5-dioxohexadecahydro-1H-indeno[5,4-f]quinoline-7-carboxamide (below, pH not specified in the publication, temperature not specified in the publication) [Aggarwal 2010a]; 0.0000001 mM for tricyclo[3.3.1.13,7]dec-2-yl (1S,9aR,11aS)-9a,11a-dimethyl-7-oxo-2,3,3a,3b,4,5,7,8,9,9a,9b,10,11,11a-tetradecahydro-1H-cyclopenta[i]phenanthridine-1-carboxylate (below, pH not specified in the publication, temperature not specified in the publication) [Aggarwal 2010a]; 0.0000001 mM for (1S,9aR,11aS)-N-[2-tert-butyl-5-(trifluoromethyl)phenyl]-9a,11a-dimethyl-7-oxo-2,3,3a,3b,4,5,7,8,9,9a,9b,10,11,11a-tetradecahydro-1H-cyclopenta[i]phenanthridine-1-carboxamide (below, pH not specified in the publication, temperature not specified in the publication) [Aggarwal 2010a]; 0.0000001 mM for (4aS,6aS,7S,11aS)-4a,6a-dimethyl-2-oxo-N-[2-(trifluoromethyl)phenyl]-2,3,4,4a,5,6,6a,7,8,9,9a,10,11,11a-tetradecahydro-1H-indeno[4,5-h]isoquinoline-7-carboxamide (below, pH not specified in the publication, temperature not specified in the publication) [Aggarwal 2010a]; 0.0000001 mM for (1S,9aR,11aS)-9a,11a-dimethyl-N-(2-methylpropyl)-7-oxo-2,3,3a,3b,4,5,7,8,9,9a,9b,10,11,11a-tetradecahydro-1H-cyclopenta[i]phenanthridine-1-carboxamide (below, pH not specified in the publication, temperature not specified in the publication) [Aggarwal 2010a]

References:
[Woelfling 2004] Woelfling, J.; Hackler, L.; Mernyak, E.; Schneider, G.; Toth, I.; Szecsi, M.; Julesz, J.; Sohar, P.; Csampai, A. Neighboring group participation. Part 15. Stereoselective synthesis of some steroidal tetrahydrooxazin-2-ones, as novel presumed inhibitors of human 5alpha-reductase (2004), Steroids, 69, 451-460.
[Aggarwal 2010a] Aggarwal, S.; Thareja, S.; Verma, A.; Bhardwaj, T.R.; Kumar, M. An overview on 5alpha-reductase inhibitors (2010), Steroids, 75, 109-153.
[Aggarwal 2010b] Aggarwal, S.; Thareja, S.; Bhardwaj, T.R.; Kumar, M. Self-organizing molecular field analysis on pregnane derivatives as human steroidal 5alpha-reductase inhibitors (2010), Steroids, 75, 411-418.
[Park 2006] Park, J.S.; Yeom, M.H.; Park, W.S.; Joo, K.M.; Rho, H.S.; Kim, D.H.; Chang, I.S. Enzymatic hydrolysis of green tea seed extract and its activity on 5alpha-reductase inhibition (2006), Biosci. Biotechnol. Biochem., 70, 387-94.
[Kim 2014] Kim, J.; Lee, J.; Yoon, H.; Kim, Y.; Jun, W.; Hwang, K.; Cha, M.; Lee, Y. Inhibitory effect of curcuma longa L. extracts on 5-alpha reductase II activity (2014), J. Korean Soc. Food Sci. Nutr., 43, 318-322.